methanethiol (Homo sapiens): relations recorded in Recon X
Pathway Commons derived these pairs by rule from the database's reactions. Any PMIDs belong to those reactions, and may not test the pair.

methanethiol is produced from 3-(methylthio)propionate [PMID 479166].
methanethiol is used to produce 3-(methylthio)propionate [PMID 479166].
methanethiol reacts with acrylate [PMID 479166].